Candidate Mus musculus genes, from OCR of the figure and alias matching: oh, Ltc4s, Gstm4

Caption: Maresin biosynthetic pathway [].The pathway is initiated by the lipoxygenation of DHA to yield 13S,14S-epoxy-maresin. This intermediate is then enzymatically hydrolyzed to maresin 1 or via a soluble epoxide hydrolase (sEH) to maresin 2. 13S,14S-epoxy-maresin is also a substrate for glutathione S-transferase MU 4 (GSTM4) and leukotriene C4 synthase (LTC4S) yielding MCTR1, which is then converted to MCTR2 by gamma-glutamyl transferase (GGT) and to MCTR3 by dipeptidase (DPEP).
Paper: Maresins: Specialized Proresolving Lipid Mediators and Their Potential Role in Inflammatory-Related Diseases. Shi Tang, et al. Mediators Inflamm. 2018;2018:2380319. PMC5838489, F1
Pathway figure: Maresin biosynthetic pathway [].The pathway is initiated by the lipoxygenation of DHA to yield 13S,14S-epoxy-maresin
